MNXR153263: coprogen(Fe(III)) reductase

Reaction: FMNH2 + 6 H(+) + 2 coprogen = 2 desferricoprogen + FMN + 2 Fe(2+)
Mass and charge balanced.
Compounds:
- FMNH2 (MNXM1107623; chebi:57618), C17H21N4O9P, charge -2, SMILES CC1=C(C)C=C2C(=C1)NC1=C(NC(=O)NC1=O)N2C[C@H](O)[C@H](O)[C@H](O)COP(=O)([O-])[O-]
- H(+) (MNXM1; mnx:PROTON), H, charge 1, SMILES [H+]
- coprogen (MNXM726881; seedM:cpd15437), C35H53FeN6O13, charge 0, SMILES CC(=O)N[C@@H](CCCN([O-])C(=O)/C=C(\C)CCO)C(=O)OCC/C(C)=C/C(=O)N([O-])CCC[C@@H]1NC(=O)[C@H](CCCN([O-])C(=O)/C=C(\C)CCO)NC1=O.[Fe+3]
- desferricoprogen (MNXM1107862; chebi:83125), C35H56N6O13, charge 0, SMILES CC(=O)N[C@@H](CCCN(O)C(=O)/C=C(\C)CCO)C(=O)OCC/C(C)=C/C(=O)N(O)CCC[C@@H]1NC(=O)[C@H](CCCN(O)C(=O)/C=C(\C)CCO)NC1=O
- FMN (MNXM1364147; chebi:17621), C17H21N4O9P, charge 0, SMILES CC1=C(C)C=C2C(=C1)N=C1C(=O)NC(=O)N=C1N2C[C@H](O)[C@H](O)[C@H](O)COP(=O)(O)O
- Fe(2+) (MNXM1370983; chebi:29033), Fe, charge 2, SMILES [Fe+2]

The same reaction in each source database:
- ModelSEED rxn08248 (coprogen(Fe(III)) reductase; CPGNR2): FMNH2 + 2 coprogen = FMN + 2 H+ + 2 Fe+2 + 2 coprogen unloaded (no Fe(III))
